GALNT14 (Homo sapiens): relations recorded in Recon X
These relations were computed from reaction records, so a cited paper may support only one of the underlying steps.

GALNT14 catalyses a step that follows the step catalysed by SLC35A2 [PMID 8889805, 9010752, 9399569, 9562625, 9765313, 10767557 and 5 more].
GALNT14 catalyses a step that precedes the step catalysed by C1GALT1 [PMID 9765313, 10767557, 11677243, 12417297, 12507512, 12634319 and 1 more]; ENTPD4 [PMID 9556635, 9765313, 10393803, 10767557, 10858452, 12417297 and 3 more]; GCNT1 [PMID 9765313, 9915862, 10767557, 12417297, 12507512, 12634319 and 1 more]; ST6GALNAC1 [PMID 9765313, 10767557, 12417297, 12507512, 12634319, 15147861].
GALNT14 controls consumption of UDP-N-acetyl-D-galactosamine(2-) [PMID 9295285, 9394011, 9765313, 10767557, 12417297, 12507512 and 3 more].
GALNT14 controls production of Tn antigen [PMID 9765313, 10767557, 12417297, 12507512, 12634319, 15147861]; UDP(3-) [PMID 9295285, 9394011, 9765313, 10767557, 12417297, 12507512 and 3 more].